# Sparfloxacin
KEGG compound C07662
Also called: cis-5-Amino-1-cyclopropyl-7-(3,5-dimethyl-1-piperazinyl)-6,8-difluoro-1,4-dihydro-4-oxo-3-quinolinecarboxylic acid

Properties
* Formula: C19H22F2N4O3
* Exact mass: 392.1660
* Mol weight: 392.40

Pathways
* ABC transporters (map02010)

Comment
* Same as: D00590

Cross-references
* CAS: 110871-86-8
* PubChem: 9864
* ChEBI: 9212
* NIKKAJI: J324.247A
